Reduced, Pheromone release leads to Reduced, Ability to attract spawning mates
Key event relationship 679, AOP-Wiki
Upstream event: Reduced, Pheromone release
Downstream event: Reduced, Ability to attract spawning mates

Part of:
- Cyclooxygenase inhibition leading to reproductive dysfunction via inhibition of pheromone release (AOP 101)